Signaling pathways for epi activation of secretion
β-Adrenergic activation of electrogenic K+ and Cl− secretion in guinea pig distal colonic epithelium proceeds via separate cAMP signaling pathways. Susan T. Halm, et al. Am J Physiol Gastrointest Liver Physiol. 2010 Jul;299(1):G81-G95. PMC2904107, F12

Signaling pathways for epi activation of secretion. The β1- and β2-adrenergic receptors (β1-AdrR, β2-AdrR) and Y2-neuropeptide receptor (Y2-NpR) are shown interacting with transmembrane adenylyl cyclase (tmAC) and sAC. Phosphodiesterases (PDEs) limit buildup of the cAMP, leading to activation of secretion. cAMP from other ACs in the cell also is shown leading to PKA activation as well as to Epac activation of Rap1 and Rap2. Activated Rap2 may enter the signaling pathway for K+ secretion, or possibly that for Cl− secretion. cAMP production via the sAC-dependent pathway would be maximally HCO3− sensitive, since the physiological intracellular HCO3− concentration is near the EC50 for sAC (, ). Only with severe hypercapnia would CO2 rise sufficiently to stimulate a large increase in cAMP production via the tmAC pathway ().
